iS_1188: Tyrosine, Tryptophan, and Phenylalanine Metabolism
Organism: Shigella flexneri 2a str. 2457T
22 reactions and 23 genes.

1. 3-deoxy-D-arabino-heptulosonate 7-phosphate synthetase, EC 2.5.1.54
   D-Erythrose 4-phosphate + H2O + Phosphoenolpyruvate -> 2-Dehydro-3-deoxy-D-arabino-heptonate 7-phosphate + Phosphate  (cytosol)
   Genes: aroF or aroG or aroH
   Rhea 14718, 14719; KEGG R01826; MetaNetX MNXR97218

2. 3-dehydroquinate synthase, EC 4.2.3.4
   2-Dehydro-3-deoxy-D-arabino-heptonate 7-phosphate -> 3-Dehydroquinate + Phosphate  (cytosol)
   Genes: aroB
   Rhea 21968, 21970; KEGG R03083; MetaNetX MNXR97447

3. 3-dehydroquinate dehydratase, irreversible, EC 4.2.1.10
   3-Dehydroquinate -> 3-Dehydroshikimate + H2O  (cytosol)
   Genes: aroD
   Rhea 21099, 21097; KEGG R03084; MetaNetX MNXR97449

4. Shikimate dehydrogenase, EC 1.1.1.25, 1.1.1.282
   3-Dehydroshikimate + H+ + NADPH <-> NADP+ + Shikimate  (cytosol)
   Genes: ydiB or aroE
   Rhea 17739, 17738; KEGG R02413; MetaNetX MNXR104378

5. Shikimate kinase, EC 2.7.1.71
   ATP + Shikimate -> ADP + H+ + Shikimate 5-phosphate  (cytosol)
   Genes: aroK or aroL
   Rhea 13121, 13122; KEGG R02412; MetaNetX MNXR104379

6. 3-phosphoshikimate 1-carboxyvinyltransferase, EC 2.5.1.19
   Phosphoenolpyruvate + Shikimate 5-phosphate <-> 5-O-(1-Carboxyvinyl)-3-phosphoshikimate + Phosphate  (cytosol)
   Genes: aroA
   Rhea 21259, 21257; KEGG R03460; MetaNetX MNXR103226

7. Chorismate synthase, EC 4.2.3.5
   5-O-(1-Carboxyvinyl)-3-phosphoshikimate -> Chorismate + Phosphate  (cytosol)
   Genes: aroC
   Rhea 21020, 21023; KEGG R01714; MetaNetX MNXR96709

8. Anthranilate synthase, EC 4.1.3.27
   Chorismate + L-Glutamine -> Anthranilate + L-Glutamate + H+ + Pyruvate  (cytosol)
   Genes: trpD and trpE
   Rhea 21734, 21733; KEGG R00986; MetaNetX MNXR95843

9. Anthranilate phosphoribosyltransferase, EC 2.4.2.18
   Anthranilate + 5-Phospho-alpha-D-ribose 1-diphosphate -> Diphosphate + N-(5-Phospho-D-ribosyl)anthranilate  (cytosol)
   Genes: trpD
   Rhea 11771, 11770; KEGG R01073; MetaNetX MNXR95842

10. Phosphoribosylanthranilate isomerase (irreversible), EC 5.3.1.24
   N-(5-Phospho-D-ribosyl)anthranilate -> 1-(2-Carboxyphenylamino)-1-deoxy-D-ribulose 5-phosphate  (cytosol)
   Genes: trpC
   Rhea 21543, 21542; KEGG R03509; MetaNetX MNXR103156

11. Indole-3-glycerol-phosphate synthase, EC 4.1.1.48
   1-(2-Carboxyphenylamino)-1-deoxy-D-ribulose 5-phosphate + H+ -> C'-(3-Indolyl)-glycerol 3-phosphate + CO2 + H2O  (cytosol)
   Genes: trpC
   Rhea 23476, 23479; KEGG R03508; MetaNetX MNXR100814

12. Tryptophan synthase (indoleglycerol phosphate), EC 4.2.1.20
   C'-(3-Indolyl)-glycerol 3-phosphate + L-Serine -> Glyceraldehyde 3-phosphate + H2O + L-Tryptophan  (cytosol)
   Genes: trpA and trpB
   Rhea 10535, 10533; KEGG R02722; MetaNetX MNXR104343

13. Tryptophanase (L-tryptophan), EC 4.1.99.1
   H2O + L-Tryptophan <-> Indole + Ammonium + Pyruvate  (cytosol)
   Genes: tnaA
   Rhea 19556, 19553; KEGG R00673; MetaNetX MNXR104941

14. Tryptophan synthase (indole), EC 4.2.1.122, 4.2.1.20
   Indole + L-Serine -> H2O + L-Tryptophan  (cytosol)
   Genes: trpA and trpB
   Rhea 26436, 26435; KEGG R00674; MetaNetX MNXR104946

15. Tryptophan synthase (indoleglycerol phosphate), EC 4.1.2.8, 4.2.1.20
   C'-(3-Indolyl)-glycerol 3-phosphate -> Glyceraldehyde 3-phosphate + Indole  (cytosol)
   Genes: trpA and trpB
   Rhea 14082, 14081; KEGG R02340; MetaNetX MNXR99889

16. Phenylalanine transaminase, EC 2.6.1.57, 2.6.1.5, 2.6.1.9, 2.6.1.1
   2-Oxoglutarate + L-Phenylalanine <-> L-Glutamate + Phenylpyruvate  (cytosol)
   Genes: tyrB or aspC or ilvE
   Rhea 25153, 25155; KEGG R00694; MetaNetX MNXR126234

17. Tyrosine transaminase, EC 2.6.1.57, 2.6.1.5, 2.6.1.9, 2.6.1.1
   2-Oxoglutarate + L-Tyrosine <-> 3-(4-Hydroxyphenyl)pyruvate + L-Glutamate  (cytosol)
   Genes: tyrB or aspC
   Rhea 15094, 15096; KEGG R00734; MetaNetX MNXR105000

18. Chorismate mutase, EC 5.4.99.5
   Chorismate -> Prephenate  (cytosol)
   Genes: pheA or tyrA
   Rhea 13897, 13899; KEGG R01715; MetaNetX MNXR96708

19. Prephenate dehydrogenase, EC 1.3.1.12
   NAD+ + Prephenate -> 3-(4-Hydroxyphenyl)pyruvate + CO2 + NADH  (cytosol)
   Genes: tyrA
   Rhea 13872, 13870; KEGG R01728; MetaNetX MNXR103121

20. Prephenate dehydratase, EC 4.2.1.91, 4.2.1.51
   H+ + Prephenate -> CO2 + H2O + Phenylpyruvate  (cytosol)
   Genes: pheA
   Rhea 21648, 21649; KEGG R01373; MetaNetX MNXR126086

21. Quinate dehydrogenase, EC 1.1.1.24, 1.1.1.282
   NAD+ + Quinate <-> 3-Dehydroquinate + 2 H+ + NADH  (cytosol)
   Genes: ydiB
   Rhea 22365, 22367; KEGG R01872; MetaNetX MNXR103398

22. Phospho-L-tyrosine phosphatase (periplasmic)
   H2O + Phosphotyrosine -> Phosphate + L-Tyrosine  (periplasm)
   Genes: aphA
   Rhea 30866, 30863; MetaNetX MNXR104998

Genes: trpD, trpE, pheA, tyrA, aroC, aroF, aroG, aroH, aroB, aroD, trpC, tyrB, aspC, ilvE, aroA, ydiB, aroE, aroK, aroL, tnaA, trpA, trpB, aphA